Ubiquinone biosynthesis in Vibrio cholerae serotype O1 (strain ATCC 39315 / El Tor Inaba N16961)

Class: Cofactor biosynthesis

Member: 4-hydroxybenzoate octaprenyltransferase, gene ubiA (VC_0094), UniProt Q9KVP7, EC 2.5.1.39
  all-trans-octaprenyl diphosphate + 4-hydroxybenzoate = 4-hydroxy-3-(all-trans-octaprenyl)benzoate + diphosphate [RHEA:27782]
  Cofactors: Mg(2+)
  Location: Cell inner membrane; Multi-pass membrane protein
  Evidence for the pathway: by sequence model
Member: Probable chorismate pyruvate-lyase, gene ubiC (VC_0095), UniProt Q9KVP6, EC 4.1.3.40
  chorismate = 4-hydroxybenzoate + pyruvate [RHEA:16505]
  Location: Cytoplasm
  Evidence for the pathway: by sequence model
Member: 3-octaprenyl-4-hydroxybenzoate carboxy-lyase, gene ubiD (VC_0309), UniProt Q9KV48, EC 4.1.1.-
  Cofactors: a divalent metal cation
  Location: Cell membrane; Peripheral membrane protein
  Function: Catalyzes the decarboxylation of 3-octaprenyl-4-hydroxy benzoate to 2-octaprenylphenol.
Member: Ubiquinone/menaquinone biosynthesis C-methyltransferase UbiE, gene ubiE (VC_0083), UniProt Q9KVQ6, EC 2.1.1.163, 2.1.1.201
  a 2-demethylmenaquinol + S-adenosyl-L-methionine = a menaquinol + S-adenosyl-L-homocysteine + H(+) [RHEA:42640]
  a 2-methoxy-6-(all-trans-polyprenyl)benzene-1,4-diol + S-adenosyl-L-methionine = a 5-methoxy-2-methyl-3-(all-trans-polyprenyl)benzene-1,4-diol + S-adenosyl-L-homocysteine + H(+) [RHEA:28286]
  Function: Methyltransferase required for the conversion of demethylmenaquinol (DMKH2) to menaquinol (MKH2) and the conversion of 2-polyprenyl-6-methoxy-1,4-benzoquinol (DDMQH2) to 2-polyprenyl-3-methyl-6-methoxy-1,4-benzoquinol (DMQH2).
  Evidence for the pathway: by sequence model
Member: Ubiquinone biosynthesis O-methyltransferase, gene ubiG (VC_1257), UniProt Q9KSJ9, EC 2.1.1.222, 2.1.1.64
  a 3-demethylubiquinol + S-adenosyl-L-methionine = a ubiquinol + S-adenosyl-L-homocysteine + H(+) [RHEA:44380]
  a 3-(all-trans-polyprenyl)benzene-1,2-diol + S-adenosyl-L-methionine = a 2-methoxy-6-(all-trans-polyprenyl)phenol + S-adenosyl-L-homocysteine + H(+) [RHEA:31411]
  Function: O-methyltransferase that catalyzes the 2 O-methylation steps in the ubiquinone biosynthetic pathway.
  Evidence for the pathway: by sequence model
Regulator: Probable protein kinase UbiB, gene ubiB (VC_0085), UniProt Q9KVQ4, EC 2.7.-.-
  Location: Cell inner membrane; Multi-pass membrane protein
  Function: Is probably a protein kinase regulator of UbiI activity which is involved in aerobic coenzyme Q (ubiquinone) biosynthesis.
